Rubie PMID:22253730
Organism: Mus musculus
Type: Gene Ontology causal activity model
Gene products: Rubie

Activities in causal order:
1. activity of Rubie [PMID 22253730]
   is causally upstream of or within step 2 (semicircular canal development) [PMID 22253730]

2. semicircular canal development
   is causally upstream of equilibrioception [PMID 22253730]